L-threonine degradation via oxydo-reductase pathway in Salmonella paratyphi C (strain RKS4594)

Class: Amino-acid degradation

Sub-pathway: glycine from L-threonine
Step 1 of 2: L-threonine 3-dehydrogenase, gene tdh (SPC_3790), UniProt C0Q1V0, EC 1.1.1.103
  L-threonine + NAD(+) = (2S)-2-amino-3-oxobutanoate + NADH + H(+) [RHEA:13161]
  Cofactors: Zn(2+)
  Location: Cytoplasm
  Function: Catalyzes the NAD(+)-dependent oxidation of L-threonine to 2-amino-3-ketobutyrate.
  Evidence for the pathway: by sequence model
